Organism: Homo sapiens

Regulation collected from pathway and interaction resources:
CIITA (MHC class II transactivator) induces transcription of [this gene product] [SIGNOR, TRRUST; PMID 11332992, 11889043, 7495736, 9300700, 9600954]
RFX5 (DNA-binding protein RFX5) induces transcription of [this gene product] [ARACNe-GTEx, ENCODE-distal, ENCODE-proximal, HOCOMOCO, KEGG, TRRUST, DoRothEA confidence A; PMID 11258423, 7495736]
RFX1 (MHC class II regulatory factor RFX1) induces transcription of [this gene product] [TRRUST, DoRothEA confidence D; PMID 11889043]
RFXANK (DNA-binding protein RFXANK) induces transcription of [this gene product] [TRRUST; PMID 11258423]
RFXAP (Regulatory factor X-associated protein) induces transcription of [this gene product] [TRRUST; PMID 11258423]
Transcription factors without a cited paper, each regulates transcription of [this gene product]: STAT1 [KEGG, PAZAR, DoRothEA confidence A]
Binding partners, no direction known: CD82 [HPRD, SPIKE; PMID 9759843, 16189514]; HLA-DMA [DIP, HINT, HPRD, IntAct, Macrophage, SPIKE; PMID 9768757, 16547258, 21131964, 23222639, 23260142, 8139690, 8574855, 11606727, 14966190]; HLA-DOA [HINT, Macrophage; PMID 23222639, 14966190]; HLA-DOB [HINT, HPRD, Macrophage, SPIKE; PMID 23222639, 9311912, 14966190, 16189514]; HLA-DRA [BioGRID, HINT, HPRD, Macrophage, SPIKE; PMID 12932352, 23260142, 33961781, 10716924, 7648393, 8574855, 8920889, 9371817, 14966190, 16189514]; HLA-DRB1 [HINT, Macrophage; PMID 23260142, 14966190]

Intercellular roles and location: cell surface, cell surface ligand, extracellular, intracellular, ligand, plasma membrane transmembrane, transmembrane, transmembrane predicted

Target: HLA-DMB
Identifier: P28068
Protein name: HLA class II histocompatibility antigen, DM beta chain